References for The Bursal Disease Virus Pore-Forming Peptide, Pep46 (Pep46) Family (TC 1.A.59)
============================================================

Galloux, M., S. Libersou, I.D. Alves, R. Marquant, G.F. Salgado, H. Rezaei, J. Lepault, B. Delmas, S. Bouaziz, and N. Morellet. (2010). NMR structure of a viral peptide inserted in artificial membranes: a view on the early steps of the birnavirus entry process. J. Biol. Chem. 285: 19409-19421.
Galloux, M., S. Libersou, N. Morellet, S. Bouaziz, B. Da Costa, M. Ouldali, J. Lepault, and B. Delmas. (2007). Infectious bursal disease virus, a non-enveloped virus, possesses a capsid-associated peptide that deforms and perforates biological membranes. J. Biol. Chem. 282: 20774-20784.